Relations of Homo sapiens ARG1 in Recon X, through Pathway Commons
Pathway Commons derived these pairs by rule from the database's reactions. Any PMIDs belong to those reactions, and may not test the pair.

ARG1 catalyses a step that follows the step catalysed by ASL [PMID 1008818, 2241902, 2263616, 2515788, 3463959, 6784763 and 5 more]; GATM [PMID 1008818, 8547310]; HACD1 [PMID 1008818, 8602861, 8661012, 10395894, 10721716, 15489334]; HACD2 [PMID 1008818, 8602861, 8661012, 10395894, 10721716, 15489334]; SLC25A15 [PMID 1008818, 14598172]; SLC25A2 [PMID 1008818, 14598172]; SLC38A4 [PMID 1008818, 1348489, 7534987, 8954799, 11342143, 11414754 and 4 more]; SLC3A2 [PMID 1008818, 2241902, 2515788, 14770310]; SLC6A14 [PMID 1008818, 11133652, 12719981, 18195088]; SLC7A1 [PMID 1008818, 1348489, 7534987, 8954799, 11342143, 11414754 and 4 more]; SLC7A2 [PMID 1008818, 1348489, 7534987, 8954799, 11342143, 11414754 and 4 more]; SLC7A3 [PMID 1008818, 1348489, 7534987, 8954799, 11342143, 11414754 and 4 more]; SLC7A5 [PMID 1008818, 2241902, 2515788, 14770309, 14770310]; SLC7A6 [PMID 1008818, 2241902, 2515788, 14770309, 14770310]; SUOX [PMID 1008818, 7515853, 11125020].
ARG1 catalyses a step that precedes the step catalysed by AQP9 [PMID 1008818, 9733774, 12096044, 16126913]; GATM [PMID 1008818, 8547310]; ODC1 [PMID 1008818, 2241902, 2317811, 2318872, 2515788, 7649538 and 2 more]; PRDX6 [PMID 1008818, 10600166]; SLC14A2 [PMID 1008818, 2490366, 8063771, 8559252, 8806637, 9341168 and 6 more]; SLC25A11 [PMID 1008818, 14598172]; SLC25A15 [PMID 1008818, 2241902, 2515788, 7649538, 10369256, 12807890 and 3 more]; SLC25A2 [PMID 1008818, 2241902, 2515788, 7649538, 10369256, 12807890 and 3 more]; SLC5A1 [PMID 1008818, 2490366, 8063771, 8559252, 8806637, 9341168 and 6 more]; SLC5A5 [PMID 1008818, 2490366, 8063771, 8559252, 8806637, 9341168 and 6 more]; SLC7A5 [PMID 1008818, 14770309, 14770310]; SLC7A6 [PMID 1008818, 14770309, 14770310].
ARG1 controls consumption of L-argininium(1+) [PMID 1008818, 2241902, 2515788, 7649538, 16141327].
ARG1 controls production of ornithine [PMID 1008818]; urea [PMID 1008818, 2241902, 2515788, 7649538, 16141327].